NMDA receptor complex, GluN1-GluN2D
Organism: Homo sapiens
Complex Portal accession: CPX-289
Also called: N-methyl-D-aspartate receptor complex, GluN1-GluN2D; Glutamate NMDA receptor; GRIN1/GRIN2D; NMDA receptor complex, GluN1/2D
Assembly: Heterotetramer

Voltage-gated ion channel of the ionotrophic glutamate receptor (iGluR) family that is characterised by high calcium permeability and very slow deactivation. Activated by simultaneous binding of glycine to GluN1 and L-glutamate to GluN2. Blocked by physiological concentrations of extracellular magnesium which is released by membrane depolarization. Predominantly post-synaptic receptor that mediates mostly the late/slow phase of the majority of the fast excitatory neurotransmission in the mammalian brain where it plays a key role in synaptic plasticity, synaptogenesis, excitotoxicity, memory acquisition and learning. Combinations of different receptor isoforms and their splice variants result in formation of ion channels with distinct spatiotemporal expression patterns and pharmacological and electrophysiological properties. Replacement of one or more subunits with GluN3A (Q8TCU5) or GluN3B (O60391) subunits results in relatively Ca2+-impermeable cation channels that are resistant to Mg2+. Dysfunctional NMDA receptors are implicated in various neurological disorders and injuries including depression, schizophrenia, Alzheimer's and Parkinson's disease, chronic and neuropathic pain, as well as neuronal loss following ischaemia or stroke.

Properties: Obligate heterotetramer formed around a central pore, with distinct domains that are arranged in parallel for all subunits. Topology of the N1/N2 units probably of 1-2-1-2 arrangement but some experiments suggest 1-1-2-2 arrangement. The GluN1 subunits occupy a proximal position, closer to the central axis of the channel pore than that of GluN2/N3 subunits. GluN1 and GluN3 bind allosteric activators glycine or D-serine and GluN2 binds allosteric activators L-glutamate or NMDA at the extracellular ligand-binding domain formed by the N1-N2/N3 heterodimers. NMDA mimicks the action of glutamate, specifically binds to GluN2 subunits and regulates the NMDA-type iGlu receptors only. Polyamines act as allosteric modulators by binding to the extracellular n-terminal domain (NTD). Zn2+ acts as an allosteric inhibitor by binding to the bilobed cleft of the NTD. H+ also acts as an allosteric inhibitor but its binding site remains uncertain. Mg2+ binds the "GluN2 S/L site" of the transmembrane domain.

Gene Ontology: N-methyl-D-aspartate selective glutamate receptor activity (GO:0004972); extracellular-glutamate-gated ion channel activity (GO:0005234); calcium ion binding (GO:0005509); regulation of cation transmembrane transport (GO:1904062); magnesium ion binding (GO:0000287); voltage-gated cation channel activity (GO:0022843); positive regulation of excitatory postsynaptic membrane potential (GO:2000463); postsynaptic membrane (GO:0045211); regulation of neuronal synaptic plasticity (GO:0048168); ionotropic glutamate receptor signaling pathway (GO:0035235); positive regulation of synaptic transmission, glutamatergic (GO:0051968); cation transmembrane transport (GO:0098655); zinc ion binding (GO:0008270); proton binding (GO:1901691); plasma membrane (GO:0005886); glycine binding (GO:0016594); glutamate binding (GO:0016595); N-methyl-D-aspartate selective glutamate receptor complex (GO:0017146)

Components:
- GRIN2D (Glutamate receptor ionotropic, NMDA 2D, UniProt O15399), 2 copies
- GRIN1 (Glutamate receptor ionotropic, NMDA 1, UniProt Q05586), 2 copies

Ligands: glycine (CHEBI:15428); L-glutamic acid (L-glutamate, CHEBI:16015); N-methyl-D-aspartic acid (NMDA, CHEBI:31882); D-serine (CHEBI:16523); calcium ion (Ca2+, CHEBI:29108)
Antagonists: magnesium ion (Mg2+, CHEBI:18420); zinc ion (Zn2+, CHEBI:29105); proton (H+, CHEBI:24636)
Disease: Intellectual disability [HP:0001249]: Subnormal intellectual functioning which originates during the developmental period. This has multiple potential etiologies, including genetic defects and perinatal insults.
PDB structures: 7yfr, 7yfm, 7yfl, 7yfo, 7yff
EMDB maps: EMD-33793, EMD-33795, EMD-27957, EMD-33788, EMD-33798
ChEMBL targets: CHEMBL3038505
Evidence: physical interaction evidence used in manual assertion (ECO:0000353); wwpdb:8e96
References: PMID 22246434, PMID 18184566, PMID 25556790, PMID 19793963, PMID 26282925, PMID 24462099, PMID 24386575, PMID 36959261, PMID 36309015